iEC1372_W3110: Transport, Outer Membrane Porin (part 1 of 2)
Organism: Escherichia coli str. K-12 substr. W3110
278 reactions and 7 genes.
The model file names no subsystems; reactions are grouped by the subsystem or pathway that their identifiers have in BiGG, VMH, KEGG or MetaCyc, so a group may be only a fragment of its pathway.

1. D-Malate transport via diffusion (extracellular to periplasm) (MALDtex)
   D-Malate [extracellular space] <=> D-Malate [periplasm]
   Genes: Y7U_RS11575 or Y7U_RS07240 or Y7U_RS01230 or Y7U_RS04825

2. Phospho-L-serine transport via diffusion (extracellular to periplasm) (PSERtex)
   O-Phospho-L-serine [extracellular space] <=> O-Phospho-L-serine [periplasm]
   Genes: Y7U_RS01230 or Y7U_RS04825 or Y7U_RS07240 or Y7U_RS11575

3. Arbutin transport via diffusion (extracellular to periplasm) (ARBTtex)
   Arbutin [extracellular space] => Arbutin [periplasm]
   Genes: Y7U_RS11575 or Y7U_RS07240 or Y7U_RS01230 or Y7U_RS04825

4. L-arabinose transport via diffusion (extracellular to periplasm) (ARBtex)
   L-Arabinose [extracellular space] <=> L-Arabinose [periplasm]
   Genes: Y7U_RS01230 or Y7U_RS04825 or Y7U_RS07240 or Y7U_RS11575

5. Malate transport via diffusion (extracellular to periplasm) (MALtex)
   L-Malate [extracellular space] <=> L-Malate [periplasm]
   Genes: Y7U_RS01230 or Y7U_RS04825 or Y7U_RS07240 or Y7U_RS11575

6. D-arabinose transport via diffusion (extracellular to periplasm) (DARBtex)
   D Arabinose [extracellular space] <=> D Arabinose [periplasm]
   Genes: Y7U_RS01230 or Y7U_RS04825 or Y7U_RS07240 or Y7U_RS11575

7. Mannose 6-phosphate transport via diffusion (extracellular to periplasm) (MAN6Ptex)
   D-Mannose 6-phosphate [extracellular space] <=> D-Mannose 6-phosphate [periplasm]
   Genes: Y7U_RS01230 or Y7U_RS04825 or Y7U_RS07240 or Y7U_RS11575

8. Putrescine transport via diffusion (extracellular to periplasm) (PTRCtex)
   Putrescine [extracellular space] <=> Putrescine [periplasm]
   Genes: Y7U_RS01230 or Y7U_RS04825 or Y7U_RS07240 or Y7U_RS11575

9. L-arginine transport via diffusion (extracellular to periplasm) (ARGtex)
   L-Arginine [extracellular space] <=> L-Arginine [periplasm]
   Genes: Y7U_RS01230 or Y7U_RS04825 or Y7U_RS07240 or Y7U_RS11575

10. Formate transport via diffusion (extracellular to periplasm) (FORtex)
   Formate [extracellular space] <=> Formate [periplasm]
   Genes: Y7U_RS01230 or Y7U_RS04825 or Y7U_RS07240 or Y7U_RS11575

11. 2-O-alpha-mannosyl-D-glycerate transport via diffusion (extracellular to periplasm) (MANGLYCtex)
   2(alpha-D-Mannosyl)-D-glycerate [extracellular space] <=> 2(alpha-D-Mannosyl)-D-glycerate [periplasm]
   Genes: Y7U_RS01230 or Y7U_RS04825 or Y7U_RS07240 or Y7U_RS11575

12. D-mannose transport via diffusion (extracellular to periplasm) (MANtex)
   D-Mannose [extracellular space] <=> D-Mannose [periplasm]
   Genes: Y7U_RS01230 or Y7U_RS04825 or Y7U_RS07240 or Y7U_RS11575

13. L-ascorbate transport via diffusion (extracellular to periplasm) (ASCBtex)
   L-Ascorbate [extracellular space] <=> L-Ascorbate [periplasm]
   Genes: Y7U_RS01230 or Y7U_RS04825 or Y7U_RS07240 or Y7U_RS11575

14. Pyridoxamine transport via diffusion (extracellular) (PYDAMtex)
   Pyridoxamine [extracellular space] <=> Pyridoxamine [periplasm]
   Genes: Y7U_RS11575 or Y7U_RS04825 or Y7U_RS07240 or Y7U_RS01230

15. Fructoselysine transporter via diffusion (extracellular) (FRULYStex)
   Fructoselysine [extracellular space] <=> Fructoselysine [periplasm]
   Genes: Y7U_RS01230 or Y7U_RS04825 or Y7U_RS07240 or Y7U_RS11575

16. L-asparagine transport via diffusion (extracellular to periplasm) (ASNtex)
   L-Asparagine [extracellular space] <=> L-Asparagine [periplasm]
   Genes: Y7U_RS01230 or Y7U_RS04825 or Y7U_RS07240 or Y7U_RS11575

17. D-fructuronate transport via diffusion (extracellular) (FRUURtex)
   D-Fructuronate [extracellular space] <=> D-Fructuronate [periplasm]
   Genes: Y7U_RS01230 or Y7U_RS04825 or Y7U_RS07240 or Y7U_RS11575

18. Arsenite transport via diffusion (extracellular to periplasm) (ASO3tex)
   Arsenite [extracellular space] <=> Arsenite [periplasm]
   Genes: Y7U_RS01230 or Y7U_RS04825 or Y7U_RS07240 or Y7U_RS11575

19. D-fructose transport via diffusion (extracellular to periplasm) (FRUtex)
   D-Fructose [extracellular space] <=> D-Fructose [periplasm]
   Genes: Y7U_RS01230 or Y7U_RS04825 or Y7U_RS07240 or Y7U_RS11575

20. Pyridoxine transport via diffusion (extracellular) (PYDXNtex)
   Pyridoxine [extracellular space] <=> Pyridoxine [periplasm]
   Genes: Y7U_RS11575 or Y7U_RS04825 or Y7U_RS07240 or Y7U_RS01230

21. Pyridoxal transport via diffusion (extracellular) (PYDXtex)
   Pyridoxal [extracellular space] <=> Pyridoxal [periplasm]
   Genes: Y7U_RS11575 or Y7U_RS04825 or Y7U_RS07240 or Y7U_RS01230

22. L-fucose transport via diffusion (extracellular to periplasm) (FUCtex)
   L-Fucose [extracellular space] <=> L-Fucose [periplasm]
   Genes: Y7U_RS01230 or Y7U_RS04825 or Y7U_RS07240 or Y7U_RS11575

23. Pyruvate transport via diffusion (extracellular to periplasm) (PYRtex)
   Pyruvate [extracellular space] <=> Pyruvate [periplasm]
   Genes: Y7U_RS01230 or Y7U_RS04825 or Y7U_RS07240 or Y7U_RS11575

24. Glycero-3-phospho-1-inositol transport via diffusion (extracellular to periplasm) (G3PItex)
   Sn-Glycero-3-phospho-1-inositol [extracellular space] <=> Sn-Glycero-3-phospho-1-inositol [periplasm]
   Genes: Y7U_RS01230 or Y7U_RS04825 or Y7U_RS07240 or Y7U_RS11575

25. Magnesium (Mg+2) transport via diffusion (extracellular to periplasm) (MG2tex)
   Magnesium [extracellular space] <=> Magnesium [periplasm]
   Genes: Y7U_RS01230 or Y7U_RS04825 or Y7U_RS07240 or Y7U_RS11575

26. Fumarate transport via diffusion (extracellular to periplasm) (FUMtex)
   Fumarate [extracellular space] <=> Fumarate [periplasm]
   Genes: Y7U_RS01230 or Y7U_RS04825 or Y7U_RS07240 or Y7U_RS11575

27. Fusidic acid transport via diffusion (extracellular to periplasm) (FUSAtex)
   Fusidic acid [extracellular space] <=> Fusidic acid [periplasm]
   Genes: Y7U_RS07240 or Y7U_RS11575 or Y7U_RS04825 or Y7U_RS01230

28. Butanesulfonate transport via diffusion (extracellular to periplasm) (BUTSO3tex)
   Butanesulfonate [extracellular space] <=> Butanesulfonate [periplasm]
   Genes: Y7U_RS01230 or Y7U_RS04825 or Y7U_RS07240 or Y7U_RS11575

29. Glycerophosphserine transport via diffusion (extracellular to periplasm) (G3PStex)
   Glycerophosphoserine [extracellular space] <=> Glycerophosphoserine [periplasm]
   Genes: Y7U_RS01230 or Y7U_RS04825 or Y7U_RS07240 or Y7U_RS11575

30. Butyrate transport via diffusion (extracellular to periplasm) (BUTtex)
   Butyrate (n-C4:0) [extracellular space] <=> Butyrate (n-C4:0) [periplasm]
   Genes: Y7U_RS01230 or Y7U_RS04825 or Y7U_RS07240 or Y7U_RS11575

31. Quinate transport via diffusion (extracellular to periplasm) (QUIN2tex)
   Quinate [extracellular space] <=> Quinate [periplasm]
   Genes: Y7U_RS11575 or Y7U_RS07240 or Y7U_RS01230 or Y7U_RS04825

32. D-glucose 1-phosphate transport via diffusion (G1Ptex)
   D-Glucose 1-phosphate [extracellular space] <=> D-Glucose 1-phosphate [periplasm]
   Genes: Y7U_RS01230 or Y7U_RS04825 or Y7U_RS07240 or Y7U_RS11575

33. L-aspartate transport via diffusion (extracellular to periplasm) (ASPtex)
   L-Aspartate [extracellular space] <=> L-Aspartate [periplasm]
   Genes: Y7U_RS01230 or Y7U_RS04825 or Y7U_RS07240 or Y7U_RS11575

34. Minocycline transport via diffusion (extracellular to periplasm) (MINCYCtex)
   Minocycline [extracellular space] <=> Minocycline [periplasm]
   Genes: Y7U_RS07240 or Y7U_RS11575 or Y7U_RS04825 or Y7U_RS01230

35. L-rhamnose transport via diffusion (extracellular to periplasm) (RMNtex)
   L-Rhamnose [extracellular space] <=> L-Rhamnose [periplasm]
   Genes: Y7U_RS11575 or Y7U_RS01230 or Y7U_RS04825 or Y7U_RS07240

36. Calcium (Ca+2) transport via diffusion (extracellular to periplasm) (CA2tex), EC 3.6.3.8
   Calcium [extracellular space] <=> Calcium [periplasm]
   Genes: Y7U_RS01230 or Y7U_RS04825 or Y7U_RS07240 or Y7U_RS11575

37. Glucose 6-phosphate transport via diffusion (extracellular to periplasm) (G6Ptex)
   D-Glucose 6-phosphate [extracellular space] <=> D-Glucose 6-phosphate [periplasm]
   Genes: Y7U_RS01230 or Y7U_RS04825 or Y7U_RS07240 or Y7U_RS11575

38. D-galactose 1-phosphate transport via diffusion (extracellular to periplasm) (GAL1Ptex)
   Alpha-D-Galactose 1-phosphate [extracellular space] <=> Alpha-D-Galactose 1-phosphate [periplasm]
   Genes: Y7U_RS01230 or Y7U_RS04825 or Y7U_RS07240 or Y7U_RS11575

39. Beta D-galactose transport via diffusion (extracellular to periplasm) (GALBDtex)
   Beta D-Galactose [extracellular space] <=> Beta D-Galactose [periplasm]
   Genes: Y7U_RS01230 or Y7U_RS04825 or Y7U_RS07240 or Y7U_RS11575

40. Melibiose transport via diffusion (extracellular to periplasm) (MELIBtex)
   Melibiose [extracellular space] <=> Melibiose [periplasm]
   Genes: Y7U_RS01230 or Y7U_RS04825 or Y7U_RS07240 or Y7U_RS11575

41. Methanol transport via diffusion (extracellular to periplasm) (MEOHtex)
   Methanol [extracellular space] <=> Methanol [periplasm]
   Genes: Y7U_RS07240 or Y7U_RS04825 or Y7U_RS11575 or Y7U_RS01230

42. Ribose 5-phosphate transport via diffusion (extracellular to periplasm) (R5Ptex)
   Alpha-D-Ribose 5-phosphate [extracellular space] <=> Alpha-D-Ribose 5-phosphate [periplasm]
   Genes: Y7U_RS01230 or Y7U_RS04825 or Y7U_RS07240 or Y7U_RS11575

43. D-methionine transport via diffusion (extracellular to periplasm) (METDtex)
   D-Methionine [extracellular space] <=> D-Methionine [periplasm]
   Genes: Y7U_RS01230 or Y7U_RS04825 or Y7U_RS07240 or Y7U_RS11575

44. L-galactonate transport via diffusion (extracellular to periplasm) (GALCTNLtex)
   L-Galactonate [extracellular space] <=> L-Galactonate [periplasm]
   Genes: Y7U_RS11575 or Y7U_RS07240 or Y7U_RS04825 or Y7U_RS01230

45. D-galactonate transport via diffusion (extracellular to periplasm) (GALCTNtex)
   D-Galactonate [extracellular space] <=> D-Galactonate [periplasm]
   Genes: Y7U_RS01230 or Y7U_RS04825 or Y7U_RS07240 or Y7U_RS11575

46. Beta-alanine transport via diffusion (extracellular to periplasm) (BALAtex)
   Beta-Alanine [extracellular space] <=> Beta-Alanine [periplasm]
   Genes: Y7U_RS01230 or Y7U_RS04825 or Y7U_RS07240 or Y7U_RS11575

47. Glycero-3-phosphocholine transport via diffusion (extracellular to periplasm) (G3PCtex)
   Sn-Glycero-3-phosphocholine [extracellular space] <=> Sn-Glycero-3-phosphocholine [periplasm]
   Genes: Y7U_RS01230 or Y7U_RS04825 or Y7U_RS07240 or Y7U_RS11575

48. D-galactarte transport via diffusion (extracellular to periplasm) (GALCTtex)
   D-Galactarate [extracellular space] <=> D-Galactarate [periplasm]
   Genes: Y7U_RS01230 or Y7U_RS04825 or Y7U_RS07240 or Y7U_RS11575

49. Cadmium (Cd+2) transport via diffusion (extracellular to periplasm) (CD2tex)
   Cadmium [extracellular space] <=> Cadmium [periplasm]
   Genes: Y7U_RS01230 or Y7U_RS04825 or Y7U_RS07240 or Y7U_RS11575

50. D-sorbitol transport via diffusion (extracellular to periplasm) (SBTtex)
   D-Sorbitol [extracellular space] <=> D-Sorbitol [periplasm]
   Genes: Y7U_RS01230 or Y7U_RS04825 or Y7U_RS07240 or Y7U_RS11575

51. L-methionine S-oxide diffusion (extracellular) (METSOX1tex)
   L-Methionine Sulfoxide [extracellular space] <=> L-Methionine Sulfoxide [periplasm]
   Genes: Y7U_RS01230 or Y7U_RS04825 or Y7U_RS07240 or Y7U_RS11575

52. L-methionine R-oxide diffusion (extracellular) (METSOX2tex)
   L-methionine-R-sulfoxide [extracellular space] <=> L-methionine-R-sulfoxide [periplasm]
   Genes: Y7U_RS01230 or Y7U_RS04825 or Y7U_RS07240 or Y7U_RS11575

53. Ribose transport via diffusion (extracellular to periplasm) (RIBtex)
   D-Ribose [extracellular space] <=> D-Ribose [periplasm]
   Genes: Y7U_RS01230 or Y7U_RS04825 or Y7U_RS07240 or Y7U_RS11575

54. Galactitol transport via diffusion (extracellular to periplasm) (GALTtex)
   Galactitol [extracellular space] <=> Galactitol [periplasm]
   Genes: Y7U_RS01230 or Y7U_RS04825 or Y7U_RS07240 or Y7U_RS11575

55. S-methyl-L-methionine transport via diffusion (extracellular to periplasm) (MMETtex)
   S-Methyl-L-methionine [extracellular space] <=> S-Methyl-L-methionine [periplasm]
   Genes: Y7U_RS01230 or Y7U_RS04825 or Y7U_RS07240 or Y7U_RS11575

56. Glycero-3-phosphoethanolamine transport via diffusion (extracellular to periplasm) (G3PEtex)
   Sn-Glycero-3-phosphoethanolamine [extracellular space] <=> Sn-Glycero-3-phosphoethanolamine [periplasm]
   Genes: Y7U_RS04825 or Y7U_RS07240 or Y7U_RS11575 or Y7U_RS01230

57. L-methionine transport via diffusion (extracellular to periplasm) (METtex)
   L-Methionine [extracellular space] <=> L-Methionine [periplasm]
   Genes: Y7U_RS01230 or Y7U_RS04825 or Y7U_RS07240 or Y7U_RS11575

58. Biotin transport via diffusion (extracellular to periplasm) (BTNtex)
   Biotin [extracellular space] <=> Biotin [periplasm]
   Genes: Y7U_RS11575 or Y7U_RS07240 or Y7U_RS01230 or Y7U_RS04825

59. Glycerophoglycerol transport via diffusion (extracellular to periplasm) (G3PGtex)
   Glycerophosphoglycerol [extracellular space] <=> Glycerophosphoglycerol [periplasm]
   Genes: Y7U_RS01230 or Y7U_RS04825 or Y7U_RS07240 or Y7U_RS11575

60. D-galacturonate transport via diffusion (extracellular to periplasm) (GALURtex)
   D-Galacturonate [extracellular space] <=> D-Galacturonate [periplasm]
   Genes: Y7U_RS01230 or Y7U_RS04825 or Y7U_RS07240 or Y7U_RS11575

61. D-galactose transport via diffusion (extracellular to periplasm) (GALtex)
   D-Galactose [extracellular space] <=> D-Galactose [periplasm]
   Genes: Y7U_RS01230 or Y7U_RS04825 or Y7U_RS07240 or Y7U_RS11575

62. Mannitol transport via diffusion (extracellular to periplasm) (MNLtex)
   D-Mannitol [extracellular space] <=> D-Mannitol [periplasm]
   Genes: Y7U_RS01230 or Y7U_RS04825 or Y7U_RS07240 or Y7U_RS11575

63. D-glucosamine 6-phosphate transport via diffusion (extracellular to periplasm) (GAMAN6Ptex)
   D-Glucosamine 6-phosphate [extracellular space] <=> D-Glucosamine 6-phosphate [periplasm]
   Genes: Y7U_RS01230 or Y7U_RS04825 or Y7U_RS07240 or Y7U_RS11575

64. Selenate transport via diffusion (extracellular to periplasm) (SELtex)
   Selenate [extracellular space] <=> Selenate [periplasm]
   Genes: Y7U_RS07240 or Y7U_RS04825 or Y7U_RS11575 or Y7U_RS01230

65. D-glucosamine transport via diffusion (extracellular to periplasm) (GAMtex)
   D-Glucosamine [extracellular space] <=> D-Glucosamine [periplasm]
   Genes: Y7U_RS01230 or Y7U_RS04825 or Y7U_RS07240 or Y7U_RS11575

66. Manganese (Mn+2) transport via diffusion (extracellular to periplasm) (MNtex)
   Manganese [extracellular space] <=> Manganese [periplasm]
   Genes: Y7U_RS01230 or Y7U_RS04825 or Y7U_RS07240 or Y7U_RS11575

67. Spermidine transport via diffusion (extracellular to periplasm) (SPMDtex)
   Spermidine [extracellular space] <=> Spermidine [periplasm]
   Genes: Y7U_RS01230 or Y7U_RS04825 or Y7U_RS07240 or Y7U_RS11575

68. Chloride (Cl-1) transport via diffusion (extracellular to periplasm) (CLtex)
   Chloride [extracellular space] <=> Chloride [periplasm]
   Genes: Y7U_RS01230 or Y7U_RS04825 or Y7U_RS07240 or Y7U_RS11575

69. D-glucuronate 1-phosphate transport via diffusion (extracellular to periplasm) (GLCUR1Ptex)
   D-Glucuronate 1-phosphate [extracellular space] <=> D-Glucuronate 1-phosphate [periplasm]
   Genes: Y7U_RS01230 or Y7U_RS04825 or Y7U_RS07240 or Y7U_RS11575

70. CMP transport via diffusion (extracellular to periplasm) (CMPtex)
   CMP [extracellular space] <=> CMP [periplasm]
   Genes: Y7U_RS01230 or Y7U_RS04825 or Y7U_RS07240 or Y7U_RS11575

71. L-Cysteinylglycine transport via diffusion (extracellular to periplasm) (CGLYtex)
   Cys Gly [extracellular space] <=> Cys Gly [periplasm]
   Genes: Y7U_RS01230 or Y7U_RS04825 or Y7U_RS07240 or Y7U_RS11575

72. Gamma-butyrobetaine transport via diffusion (extracellular to periplasm) (GBBTNtex)
   Gamma-butyrobetaine [extracellular space] <=> Gamma-butyrobetaine [periplasm]
   Genes: Y7U_RS01230 or Y7U_RS04825 or Y7U_RS07240 or Y7U_RS11575

73. Molybdate transport via diffusion (extracellular to periplasm) (MOBDtex)
   Molybdate [extracellular space] <=> Molybdate [periplasm]
   Genes: Y7U_RS01230 or Y7U_RS04825 or Y7U_RS07240 or Y7U_RS11575

74. Chloramphenicol transport via diffusion (extracellular to periplasm) (CMtex)
   Chloramphenicol [extracellular space] <=> Chloramphenicol [periplasm]
   Genes: Y7U_RS07240 or Y7U_RS11575 or Y7U_RS04825 or Y7U_RS01230

75. Choline transport via diffusion (extracellular to periplasm) (CHLtex)
   Choline [extracellular space] <=> Choline [periplasm]
   Genes: Y7U_RS01230 or Y7U_RS04825 or Y7U_RS07240 or Y7U_RS11575

76. D-glucuronat transport via diffusion (extracellular to periplasm) (GLCURtex)
   D-Glucuronate [extracellular space] <=> D-Glucuronate [periplasm]
   Genes: Y7U_RS01230 or Y7U_RS04825 or Y7U_RS07240 or Y7U_RS11575

77. CO2 transport via diffusion (extracellular to periplasm) (CO2tex)
   CO2 [extracellular space] <=> CO2 [periplasm]
   Genes: Y7U_RS01230 or Y7U_RS04825 or Y7U_RS07240 or Y7U_RS11575

78. L-serine transport via diffusion (extracellular to periplasm) (SERtex)
   L-Serine [extracellular space] <=> L-Serine [periplasm]
   Genes: Y7U_RS01230 or Y7U_RS04825 or Y7U_RS07240 or Y7U_RS11575

79. GDP transport via diffusion (extracellular to periplasm) (GDPtex)
   GDP [extracellular space] <=> GDP [periplasm]
   Genes: Y7U_RS07240 or Y7U_RS11575 or Y7U_RS04825 or Y7U_RS01230

80. Chitobiose transport via diffusion (extracellular to periplasm) (CHTBStex)
   N,N'-diacetylchitobiose [extracellular space] <=> N,N'-diacetylchitobiose [periplasm]
   Genes: Y7U_RS11575 or Y7U_RS04825 or Y7U_RS07240 or Y7U_RS01230

81. Citrate transport via diffusion (extracellular to periplasm) (CITtex)
   Citrate [extracellular space] <=> Citrate [periplasm]
   Genes: Y7U_RS01230 or Y7U_RS04825 or Y7U_RS07240 or Y7U_RS11575

82. Methanesulfonate transport via diffusion (extracellular to periplasm) (MSO3tex)
   Methanesulfonate [extracellular space] <=> Methanesulfonate [periplasm]
   Genes: Y7U_RS01230 or Y7U_RS04825 or Y7U_RS07240 or Y7U_RS11575

83. Shikimate transport via diffusion (extracellular to periplasm) (SKMtex)
   Shikimate [extracellular space] <=> Shikimate [periplasm]
   Genes: Y7U_RS01230 or Y7U_RS04825 or Y7U_RS07240 or Y7U_RS11575

84. Glucose transport via diffusion (extracellular to periplasm) (GLCtex_copy1)
   D-Glucose [extracellular space] <=> D-Glucose [periplasm]
   Genes: Y7U_RS01230 or Y7U_RS04825 or Y7U_RS07240 or Y7U_RS11575

85. Cobalt (Co+2) transport via diffusion (extracellular to periplasm) (COBALT2tex)
   Co2+ [extracellular space] <=> Co2+ [periplasm]
   Genes: Y7U_RS01230 or Y7U_RS04825 or Y7U_RS07240 or Y7U_RS11575

86. Succinate transport via diffusion (extracellular to periplasm) (SUCCtex)
   Succinate [extracellular space] <=> Succinate [periplasm]
   Genes: Y7U_RS01230 or Y7U_RS04825 or Y7U_RS07240 or Y7U_RS11575

87. L-glutamine transport via diffusion (extracellular to periplasm) (GLNtex)
   L-Glutamine [extracellular space] <=> L-Glutamine [periplasm]
   Genes: Y7U_RS01230 or Y7U_RS04825 or Y7U_RS07240 or Y7U_RS11575

88. (R)-Propane-1,2-diol transport via diffusion (extracellular to periplasm) (12PPDRtex)
   (R)-Propane-1,2-diol [extracellular space] <=> (R)-Propane-1,2-diol [periplasm]
   Genes: Y7U_RS01230 or Y7U_RS04825 or Y7U_RS07240 or Y7U_RS11575

89. Selenite transport via diffusion (extracellular to periplasm) (SLNTtex)
   Selenite [extracellular space] <=> Selenite [periplasm]
   Genes: Y7U_RS07240 or Y7U_RS04825 or Y7U_RS11575 or Y7U_RS01230

90. Sodium transport via diffusion (extracellular to periplasm) (NAtex)
   Sodium [extracellular space] <=> Sodium [periplasm]
   Genes: Y7U_RS01230 or Y7U_RS04825 or Y7U_RS07240 or Y7U_RS11575

91. (S)-Propane-1,2-diol transport via diffusion (extracellular to periplasm) (12PPDStex)
   (S)-Propane-1,2-diol [extracellular space] <=> (S)-Propane-1,2-diol [periplasm]
   Genes: Y7U_RS01230 or Y7U_RS04825 or Y7U_RS07240 or Y7U_RS11575

92. Sucrose transport transport via diffusion (extracellular to periplasm) (SUCRtex)
   Sucrose [extracellular space] <=> Sucrose [periplasm]
   Genes: Y7U_RS01230 or Y7U_RS04825 or Y7U_RS07240 or Y7U_RS11575

93. D-gluconate transport via diffusion (extracellular to periplasm) (GLCNtex)
   D-Gluconate [extracellular space] <=> D-Gluconate [periplasm]
   Genes: Y7U_RS01230 or Y7U_RS04825 or Y7U_RS07240 or Y7U_RS11575

94. SO2 transport via diffusion (extracellular to periplasm) (SO2tex)
   Sulfur dioxide [extracellular space] <=> Sulfur dioxide [periplasm]
   Genes: Y7U_RS01230 or Y7U_RS04825 or Y7U_RS07240 or Y7U_RS11575

95. Nitrious oxide transport via diffusion (extracellular to periplasm) (N2Otex)
   Nitrous oxide [extracellular space] <=> Nitrous oxide [periplasm]
   Genes: Y7U_RS01230 or Y7U_RS04825 or Y7U_RS07240 or Y7U_RS11575

96. Sulfite transport via diffusion (extracellular to periplasm) (SO3tex)
   Sulfite [extracellular space] <=> Sulfite [periplasm]
   Genes: Y7U_RS01230 or Y7U_RS04825 or Y7U_RS07240 or Y7U_RS11575

97. Sulfoaceate transport via diffusion (extracellular to periplasm) (SULFACtex)
   Sulfoacetate [extracellular space] <=> Sulfoacetate [periplasm]
   Genes: Y7U_RS07240 or Y7U_RS11575 or Y7U_RS01230 or Y7U_RS04825

98. Sulfate transport via diffusion (extracellular to periplasm) (SO4tex)
   Sulfate [extracellular space] <=> Sulfate [periplasm]
   Genes: Y7U_RS01230 or Y7U_RS04825 or Y7U_RS07240 or Y7U_RS11575

99. Nicotinic acid transport via diffusion (extracellular to periplasm) (NACtex)
   Nicotinate [extracellular space] <=> Nicotinate [periplasm]
   Genes: Y7U_RS01230 or Y7U_RS04825 or Y7U_RS07240 or Y7U_RS11575

100. D-glucarate transport via diffusion (extracellular to periplasm) (GLCRtex)
   D-Glucarate [extracellular space] <=> D-Glucarate [periplasm]
   Genes: Y7U_RS01230 or Y7U_RS04825 or Y7U_RS07240 or Y7U_RS11575

101. 23cAMP transport via diffusion (extracellular to periplasm) (23CAMPtex)
   2',3'-Cyclic AMP [extracellular space] <=> 2',3'-Cyclic AMP [periplasm]
   Genes: Y7U_RS01230 or Y7U_RS04825 or Y7U_RS07240 or Y7U_RS11575

102. 23cCMP transport via diffusion (extracellular to periplasm) (23CCMPtex)
   2',3'-Cyclic CMP [extracellular space] <=> 2',3'-Cyclic CMP [periplasm]
   Genes: Y7U_RS01230 or Y7U_RS04825 or Y7U_RS07240 or Y7U_RS11575

103. 23cGMP transport via diffusion (extracellular to periplasm) (23CGMPtex)
   2',3'-Cyclic GMP [extracellular space] <=> 2',3'-Cyclic GMP [periplasm]
   Genes: Y7U_RS01230 or Y7U_RS04825 or Y7U_RS07240 or Y7U_RS11575

104. 23cUMP transport via diffusion (extracellular to periplasm) (23CUMPtex)
   2',3'-Cyclic UMP [extracellular space] <=> 2',3'-Cyclic UMP [periplasm]
   Genes: Y7U_RS01230 or Y7U_RS04825 or Y7U_RS07240 or Y7U_RS11575

105. Ammonia transport via diffusion (extracellular to periplasm) (NH4tex)
   Ammonium [extracellular space] <=> Ammonium [periplasm]
   Genes: Y7U_RS01230 or Y7U_RS04825 or Y7U_RS07240 or Y7U_RS11575

106. 2,3-diaminopropionate transport via diffusion (23DAPPAtex)
   2,3-diaminopropionate [extracellular space] <=> 2,3-diaminopropionate [periplasm]
   Genes: Y7U_RS01230 or Y7U_RS04825 or Y7U_RS07240 or Y7U_RS11575

107. D-tartrate transport via diffusion (extracellular to periplasm) (TARTRDtex)
   D-tartrate [extracellular space] <=> D-tartrate [periplasm]
   Genes: Y7U_RS07240 or Y7U_RS11575 or Y7U_RS01230 or Y7U_RS04825

108. Nickel transport via diffusion (extracellular to periplasm) (NI2tex)
   Nickel [extracellular space] <=> Nickel [periplasm]
   Genes: Y7U_RS01230 or Y7U_RS04825 or Y7U_RS07240 or Y7U_RS11575

109. Copper (Cu+2) transport via diffusion (extracellular to periplasm) (CU2tex)
   Copper [extracellular space] <=> Copper [periplasm]
   Genes: Y7U_RS11575 or Y7U_RS01230 or Y7U_RS04825 or Y7U_RS07240

110. Thiamine transport via diffusion (extracellular to periplasm) (THMtex)
   Thiamin [extracellular space] <=> Thiamin [periplasm]
   Genes: Y7U_RS01230 or Y7U_RS04825 or Y7U_RS07240 or Y7U_RS11575

111. Glycerol transport via diffusion (extracellular to periplasm) (GLYCtex)
   Glycerol [extracellular space] <=> Glycerol [periplasm]
   Genes: Y7U_RS01230 or Y7U_RS04825 or Y7U_RS07240 or Y7U_RS11575

112. Copper (Cu+1) transport via diffusion (extracellular to periplasm) (CUtex)
   Cu+ [extracellular space] <=> Cu+ [periplasm]
   Genes: Y7U_RS01230 or Y7U_RS04825 or Y7U_RS07240 or Y7U_RS11575

113. L-glutamate transport via diffusion (extracellular to periplasm) (GLUtex)
   L-Glutamate [extracellular space] <=> L-Glutamate [periplasm]
   Genes: Y7U_RS01230 or Y7U_RS04825 or Y7U_RS07240 or Y7U_RS11575

114. Phospho-L-threonine transport via diffusion (extracellular to periplasm) (THRPtex)
   L-Threonine O-3-phosphate [extracellular space] <=> L-Threonine O-3-phosphate [periplasm]
   Genes: Y7U_RS01230 or Y7U_RS04825 or Y7U_RS07240 or Y7U_RS11575

115. Meso-2,6-Diaminoheptanedioate transport via diffusion (extracellular to periplasm) (26DAHtex)
   Meso-2,6-Diaminoheptanedioate [extracellular space] <=> Meso-2,6-Diaminoheptanedioate [periplasm]
   Genes: Y7U_RS01230 or Y7U_RS04825 or Y7U_RS07240 or Y7U_RS11575

116. Glyceraldehyde transport via diffusion (extracellular to periplasm) (GLYALDtex)
   D-Glyceraldehyde [extracellular space] <=> D-Glyceraldehyde [periplasm]
   Genes: Y7U_RS01230 or Y7U_RS04825 or Y7U_RS07240 or Y7U_RS11575

117. Tartrate transport via diffusion (extracellular to periplasm) (TARTRtex)
   L-tartrate [extracellular space] <=> L-tartrate [periplasm]
   Genes: Y7U_RS01230 or Y7U_RS04825 or Y7U_RS07240 or Y7U_RS11575

118. Taurine transport via diffusion (extracellular to periplasm) (TAURtex)
   Taurine [extracellular space] <=> Taurine [periplasm]
   Genes: Y7U_RS01230 or Y7U_RS04825 or Y7U_RS07240 or Y7U_RS11575

119. Cyanide transport via diffusion (extracellular to periplasm) (CYANtex)
   Hydrogen cyanide [extracellular space] <=> Hydrogen cyanide [periplasm]
   Genes: Y7U_RS01230 or Y7U_RS04825 or Y7U_RS07240 or Y7U_RS11575

120. Cyanate transport via diffusion (extracellular to periplasm) (CYNTtex)
   Cyanate [extracellular space] <=> Cyanate [periplasm]
   Genes: Y7U_RS01230 or Y7U_RS04825 or Y7U_RS07240 or Y7U_RS11575

121. L-threonine transport via diffusion (extracellular to periplasm) (THRtex)
   L-Threonine [extracellular space] <=> L-Threonine [periplasm]
   Genes: Y7U_RS01230 or Y7U_RS04825 or Y7U_RS07240 or Y7U_RS11575

122. Glycine transport via diffusion (extracellular to periplasm) (GLYtex)
   Glycine [extracellular space] <=> Glycine [periplasm]
   Genes: Y7U_RS01230 or Y7U_RS04825 or Y7U_RS07240 or Y7U_RS11575

123. D-carnitine transport via diffusion (extracellular to periplasm) (CRNDtex)
   D-Carnitine [extracellular space] <=> D-Carnitine [periplasm]
   Genes: Y7U_RS07240 or Y7U_RS11575 or Y7U_RS04825 or Y7U_RS01230

124. Thiocyanate transport via diffusion (extracellular to periplasm) (TCYNTtex)
   Thiocyanate [extracellular space] <=> Thiocyanate [periplasm]
   Genes: Y7U_RS01230 or Y7U_RS04825 or Y7U_RS07240 or Y7U_RS11575

125. Thymine transport via diffusion (extracellular to periplasm) (THYMtex)
   Thymine [extracellular space] <=> Thymine [periplasm]
   Genes: Y7U_RS04825 or Y7U_RS07240 or Y7U_RS11575 or Y7U_RS01230

126. D-cysteine transport via diffusion (extracellular to periplasm) (CYSDtex)
   D-Cysteine [extracellular space] <=> D-Cysteine [periplasm]
   Genes: Y7U_RS01230 or Y7U_RS04825 or Y7U_RS07240 or Y7U_RS11575

127. Dihydroxyphenylacetaldehyde transport via diffusion (extracellular to periplasm) (34dhpactex)
   3,4-Dihydroxyphenylacetaldehyde [extracellular space] <=> 3,4-Dihydroxyphenylacetaldehyde [periplasm]
   Genes: Y7U_RS01230 or Y7U_RS04825 or Y7U_RS07240 or Y7U_RS11575

128. GMP transport via diffusion (extracellular to periplasm) (GMPtex)
   GMP [extracellular space] <=> GMP [periplasm]
   Genes: Y7U_RS07240 or Y7U_RS11575 or Y7U_RS01230 or Y7U_RS04825

129. Glycine betaine transport via diffusion (extracellular to periplasm) (GLYBtex)
   Glycine betaine [extracellular space] <=> Glycine betaine [periplasm]
   Genes: Y7U_RS01230 or Y7U_RS04825 or Y7U_RS07240 or Y7U_RS11575

130. NMN transport via diffusion (extracellular to periplasm) (NMNtex)
   NMN [extracellular space] <=> NMN [periplasm]
   Genes: Y7U_RS01230 or Y7U_RS04825 or Y7U_RS07240 or Y7U_RS11575

131. Glycerol-2-phosphate transport via diffusion (extracellular to periplasm) (GLYC2Ptex)
   Glycerol 2-phosphate [extracellular space] <=> Glycerol 2-phosphate [periplasm]
   Genes: Y7U_RS11575 or Y7U_RS01230 or Y7U_RS04825 or Y7U_RS07240

132. L-carnitine transport via diffusion (extracellular to periplasm) (CRNtex)
   L-Carnitine [extracellular space] <=> L-Carnitine [periplasm]
   Genes: Y7U_RS01230 or Y7U_RS04825 or Y7U_RS07240 or Y7U_RS11575

133. Glycerol-3-phosphate transport via diffusion (extracellular to periplasm) (GLYC3Ptex)
   Glycerol 3-phosphate [extracellular space] <=> Glycerol 3-phosphate [periplasm]
   Genes: Y7U_RS01230 or Y7U_RS04825 or Y7U_RS07240 or Y7U_RS11575

134. Nitrite transport via diffusion (extracellular to periplasm) (NO2tex)
   Nitrite [extracellular space] <=> Nitrite [periplasm]
   Genes: Y7U_RS01230 or Y7U_RS04825 or Y7U_RS07240 or Y7U_RS11575

135. 3AMP transport via diffusion (extracellular to periplasm) (3AMPtex)
   3 AMP [extracellular space] <=> 3 AMP [periplasm]
   Genes: Y7U_RS01230 or Y7U_RS04825 or Y7U_RS07240 or Y7U_RS11575

136. 3CMP transport via diffusion (extracellular to periplasm) (3CMPtex)
   3 CMP [extracellular space] <=> 3 CMP [periplasm]
   Genes: Y7U_RS01230 or Y7U_RS04825 or Y7U_RS07240 or Y7U_RS11575

137. Cytosine transport via diffusion (extracellular to periplasm) (CSNtex)
   Cytosine [extracellular space] <=> Cytosine [periplasm]
   Genes: Y7U_RS01230 or Y7U_RS04825 or Y7U_RS07240 or Y7U_RS11575

138. D-glycerate transport via diffusion (extracellular to periplasm) (GLYCAtex)
   (R)-Glycerate [extracellular space] <=> (R)-Glycerate [periplasm]
   Genes: Y7U_RS01230 or Y7U_RS04825 or Y7U_RS07240 or Y7U_RS11575

139. Nitrate transport via diffusion (extracellular to periplasm) (NO3tex)
   Nitrate [extracellular space] <=> Nitrate [periplasm]
   Genes: Y7U_RS07240 or Y7U_RS01230 or Y7U_RS04825 or Y7U_RS11575

140. 3GMP transport via diffusion (extracellular to periplasm) (3GMPtex)
   Guanosine 3 phosphate [extracellular space] <=> Guanosine 3 phosphate [periplasm]
   Genes: Y7U_RS04825 or Y7U_RS07240 or Y7U_RS11575 or Y7U_RS01230

141. L-cysteine transport via diffusion (extracellular to periplasm) (CYStex)
   L-Cysteine [extracellular space] <=> L-Cysteine [periplasm]
   Genes: Y7U_RS01230 or Y7U_RS04825 or Y7U_RS07240 or Y7U_RS11575